Organism: Homo sapiens
Assembly: Heterohexamer

Components:
1. GNPTAB processed chain (N-acetylglucosamine-1-phosphotransferase subunits alpha/beta, UniProt Q3T906-PRO_0000225008), 2 copies
2. GNPTAB processed chain (N-acetylglucosamine-1-phosphotransferase subunits alpha/beta, UniProt Q3T906-PRO_0000225009), 2 copies
3. GNPTG (N-acetylglucosamine-1-phosphotransferase subunit gamma, UniProt Q9UJJ9), 2 copies

Disease: Mucolipidosis III gamma (ML 3 gamma) is a very rare lysosomal disease, that has most often been observed in the Middle East, characterized by a progressive slowing of the growth rate in early childhood; stiffness and pain in shoulders, hips, and finger joints; a gradual, mild coarsening of facial features; and by a slower progression, milder clinical course and longer life expectancy than that seen in mucolipidosis II and mucolipidosis III alpha/beta. Cognitive function is normal or only slightly impaired and retinitis pigmentosa has been reported in a few patients. Many survive into early adulthood, but ultimately succumb to cardiorespiratory insufficiency. [MONDO:0009652]; Mucolipidosis II (MLII) is a slowly progressive lysosomal disorder characterized by growth retardation, skeletal abnormalities, facial dysmorphism, stiff skin, developmental delay and cardiomegaly [MONDO:0009650].; Mucolipidosis III alpha/beta (MLIII alpha/beta) is a lysosomal disorder characterized by progressive slowing of the growth rate from early childhood, stiffness and pain in joints, gradual coarsening of facial features, moderate developmental delay and mild intellectual disability in most patients. [MONDO:0018931]
EC: 2.7.8.17
Rhea reactions: RHEA:13581
Evidence: physical interaction evidence used in manual assertion (ECO:0000353); intact:EBI-27032633
References: PMID 26385638, PMID 27736005

Complex: N-acetylglucosamine-1-phosphotransferase complex
Complex Portal accession: CPX-6841
Also called: UDP-N-acetylglucosamine-1-phosphotransferase complex; GlcNAc-1-phosphotransferase

Catalyzes the first step in the formation of mannose 6-phosphate (M6P) recognition marker on lysosomal enzymes required for their efficient M6P receptor-mediated transport to lysosomes. The enzyme transfers an N-acetylglucosamine (GlcNAc)-1-phosphate residue to a terminal mannose on high mannose-type N-linked glycans of newly synthesized lysosomal enzymes using UDP-GlcNAc (CHEBI:57705) as donor.

Properties: The alpha- and beta-subunits are synthesized in the endoplasmic reticulum as a common 190-kDa type III precursor membrane protein that assembles with soluble gaama-subunits. Following signal-dependent transport of the inactive complex to the Golgi apparatus, MBTPS1 (Q14703) catalyzes the cleavage of the alpha/beta-subunit precursor protein, resulting in enzymatic activation of the GlcNAc-1-phosphotransferase. The gamma-subunit enhances the GlcNAc-1-phosphotransferase activity for M6P modification of specific lysosomal enzymes.

Gene Ontology: UDP-N-acetylglucosamine-lysosomal-enzyme N-acetylglucosaminephosphotransferase activity (GO:0003976); UDP-N-acetylglucosamine-lysosomal-enzyme N-acetylglucosaminephosphotransferase complex (GO:0070622); Golgi apparatus (GO:0005794); carbohydrate phosphorylation (GO:0046835); N-glycan processing to lysosome (GO:0016256)